PRKAG1 (Homo sapiens): relations recorded in Comparative Toxicogenomics Database
This database curates links between chemicals and genes. Its gene-to-gene pairs are inferred by rule, often only because both genes are linked to the same chemical, so the cited papers may not show a direct effect.

PRKAG1 has its expression controlled by INS [PMID 28628672].
PRKAG1 has its state changed by AQP7 [PMID 11972053, 32406909]; AQP9 [PMID 11972053, 19341753, 32406909]; AS3MT [PMID 28537708, 32406909]; CTSL [PMID 23968587, 32406909]; GSTO1 [PMID 16930657, 32406909]; PNP [PMID 12928150, 19248796, 32406909]; SLCO1B1 [PMID 16479312, 32406909].
PRKAG1 is affected by 3,3',5,5'-tetrabromobisphenol A [PMID 31675489]; 3-isobutyl-1-methyl-7H-xanthine [PMID 28628672]; 5-aza-2'-deoxycytidine [PMID 17908484]; Arsenic [PMID 25304211]; Bisphenol B [PMID 34186270]; CGP 52608 [PMID 28238834]; Selenium [PMID 19244175]; acrolein [PMID 32699268]; aflatoxin B1 [PMID 27153756]; all-trans-retinoic acid [PMID 33167477]; alpha-pinene [PMID 32699268]; antimycin A [PMID 33512557]; aristolochic acid A [PMID 33212167]; arsenite(3-) [PMID 32406909]; azoxystrobin [PMID 33512557]; bisphenol A [PMID 29275510, 30816183, 31675489, 32528016, 34947998]; bisphenol F [PMID 28628672, 34186270]; cannabidiol [PMID 30096889]; cisplatin [PMID 27392435]; decabromodiphenyl ether [PMID 31675489]; dexamethasone [PMID 28628672]; dicrotophos [PMID 28302478]; doxorubicin [PMID 29385562, 29803840]; fenofibrate [PMID 25545733]; fenpyroximate [PMID 33512557].
PRKAG1 is affected by indometacin [PMID 28628672]; ivermectin [PMID 32959892]; ozone [PMID 32699268]; picoxystrobin [PMID 33512557]; rotenone [PMID 33512557]; tebufenpyrad [PMID 33512557]; volatile organic compound [PMID 32699268].
PRKAG1 is in a complex with G3BP1; RORA.